CAMK2N1: innate immunity interactions
Curated in InnateDB. Organism: Homo sapiens.

- NR3C1 interacts with CAMK2N1 (physical association; CAMK2N1 rna). anti bait coimmunoprecipitation, epithelial cell, bronchial epithelial cell line, PMID 21148795